MNXR183510: reaction in the MetaNetX namespace

Reaction: (8Z,11Z,14Z)-eicosatrienoyl-CoA (MNXM1104037) + 2 FERRICYTOCHROME-B5 (MNXM726595) + 2 H2O (WATER) = (11Z,14Z)-eicosadienoyl-CoA (MNXM1371294) + 2 FERROCYTOCHROME-B5 (MNXM726613) + O2 (MNXM735438)
Not balanced or not checked.
EC numbers: 1.14.19.-

The same reaction in each source database:
- ModelSEED rxn40493: O2 + 2 H+ + (11Z,14Z)-Icosadienoyl-CoA + 2 FERROCYTOCHROME-B5 = 2 H2O + 8,11,14-Icosatrienoyl-CoA + 2 FERRICYTOCHROME-B5
